ARG1, DnaJ-like protein ARG1 (Arabidopsis thaliana)

Lipid-related gene in the LIPID MAPS Proteome Database (LMP010023). Gene ID 843166. UniProt Q9ZSY2.

Synonyms: ALTERED RESPONSE TO GRAVITY 1; ARG1; T22E19.25; T22E19_25
Summary: DnaJ-like protein with homology to coiled coils found in cytoskeleton-interacting proteins.
Disruption Phenotype: Roots and hypocotyls reorient slowly upon gravistimulation. Plants are normal for phototropism and for responses to hormones such as auxin, abscisic acid, gibberellins and ethylene. They also accumulate starch like the wild-type. In response to gravistimulation arg1-2 lacks cytoplasmic pH changes in columella cells and has a bad repartition of auxin that accumulates in root tips instead of forming a gradient. {ECO:0000269 PubMed:14507996, ECO:0000269 PubMed:9927707}.
Function: Have a continuous role in plant development probably in the structural organization of compartments (By similarity). Seems to be involved in early gravitropic signal transduction within the gravity-perceiving cells (statocytes), where it influences pH changes and auxin distribution. Probably affects the localization and/or activity of auxin efflux carrier components (PIN proteins) or other proteins involved in lateral auxin transport. {ECO:0000250, ECO:0000269 PubMed:14507996, ECO:0000269 PubMed:9927707}.
Similarity: Belongs to the DnaJ family. B/II subfamily. {ECO:0000305}.
Similarity: Contains 1 J domain. {ECO:0000255 PROSITE- ProRule:PRU00286}.
Subcellular Location: Cytoplasm, cytoskeleton {ECO:0000269 PubMed:14507996}. Endoplasmic reticulum membrane {ECO:0000269 PubMed:14507996}; Peripheral membrane protein {ECO:0000269 PubMed:14507996}. Golgi apparatus membrane {ECO:0000269 PubMed:14507996}; Peripheral membrane protein {ECO:0000269 PubMed:14507996}. Note=Found in endoplasmic reticulum, Golgi, vesicles near the plasma membrane and around cell plate, and bound to the plasma membrane. Probably interacts with integral membrane proteins. Also interacts with cytoskeleton.
Tissue Specificity: Expressed at high levels in root cap, root tip meristematic region and elongation zones, and at lower levels in mature part of roots (at protein level). Constitutively expressed in seedlings, etiolated or not, roots, rosette leaves, cauline leaves, stems, flowers, siliques and pollen. {ECO:0000269 PubMed:14507996, ECO:0000269 PubMed:9927707}.
GO function: cytoskeletal protein binding (TAS)
GO process: positive gravitropism (IMP)
GO component: Golgi apparatus (IEA); cytoskeleton (IEA); endoplasmic reticulum (IEA); membrane (IEA)
Domains: DnaJ domain, conserved site; DnaJ_domain